Regulated operon: des
Species: Bacillus subtilis 168
Database: DBTBS 4.1

Genes
Genes Synonyms Direction Genome position Function COG ID
des yocE + 2089396..2090454 COG3239I

Operon evidence: Northern blotting (1.1 kb transcript)
Reference: Aguilar PS, et al. (1999)

Promoters

Binding factor Regulation Location Absolute position Binding seq.(cis-element) Experimental evidence
YocG Negative -61:-45 2089307..2089323 TCATATAGGAGGCATGA Aguilar PS, et al. (2001): GS FT
SigA Promoter -43:+5 2089325..2089372 GTGTGCTACTACAAAAGACTTCTCTCATTAGCGTATACTGAACCGAGA Aguilar PS, et al. (1999): PE HM

Terminator

Terminator sequence Absolute position Position from stop codon Free energy [kcal/mol] Downstream of
ATAAAGGAGGTCTTCTAATATACTAGAAGGCTTCCTTTTTATTGTTGGAG
     >>>>>>>>>>>>      <<<<<<<<<<<<
2090462..2090491
8..37
-18.9
des
